Caption: Proposed mechanism of Vit C-mediated increase in ceramide production in human keratinocyte (KC). Vit C supplementation increases epidermal ceramide production by three pathways: i) increased de novo ceramide synthesis pathway due to activations of serine palmitoyltransferase (SPT) and ceramide synthase (CerS); ii) sphingomyelin (SM) hydrolysis via substrate regulation of constitutively expressed sphingomyelinases (SMases); iii) increased sphingosine-1-phosphate (S1P) hydrolysis by sphingosine-1-phosphate phosphatase (SPPase) to produce sphingosine (SO), followed by ceramide synthesis by CerS.
Paper: Vitamin C Stimulates Epidermal Ceramide Production by Regulating Its Metabolic Enzymes. Kun Pyo Kim, et al. Biomol Ther (Seoul). 2015 Nov;23(6):525-530. PMC4624068, F4
Pathway figure: Proposed mechanism of Vit C-mediated increase in ceramide production in human keratinocyte (KC)
